NIK-->noncanonical NF-kB signaling

Organism: Homo sapiens
Source: Reactome R-HSA-5676590; GO: non-canonical NF-kappaB signal transduction (GO:0038061)

Part of: TNFR2 non-canonical NF-kB pathway

In addition to the activation of canonical NF-kB subunits, activation of SYK pathway by Dectin-1 leads to the induction of the non-canonical NF-kB pathway, which mediates the nuclear translocation of RELB-p52 dimers through the successive activation of NF-kB-inducing kinase (NIK) and IkB kinase-alpha (IKKa) (Geijtenbeek & Gringhuis 2009, Gringhuis et al. 2009). Noncanonical activity tends to build more slowly and remain sustained several hours longer than does the activation of canonical NF-kB. The noncanonical NF-kB pathway is characterized by the post-translational processing of NFKB2 (Nuclear factor NF-kappa-B) p100 subunit to the mature p52 subunit. This subsequently leads to nuclear translocation of p52:RELB (Transcription factor RelB) complexes to induce cytokine expression of some genes (C-C motif chemokine 17 (CCL17) and CCL22) and transcriptional repression of others (IL12B) (Gringhuis et al. 2009, Geijtenbeek & Gringhuis 2009, Plato et al. 2013).
Evidence (PubMed): 19302050, 21173796, 18322009, 19521399, 19122653, 23570314, 22017430

Steps (the source gives no order; links and order are inferred where one step's product is used by another):

Reaction 1: Activation of NIK
The catalytic activity of NF-kB-inducing kinase (NIK) is regulated by structural conformation rather than by phosphorylation events. Under normal conditions NIK may be present in an autoinhibited state in which its constitutively active kinase domain is shielded by the N-terminal inhibitory element and upon receptor induction NIK kinase domain adopts an active conformation, in agreement with its catalytic activity. This catalytically competent conformation is maintained by an N-terminal extension prior to the kinase domain rather than through a phosphorylation event (Liu et al. 2012). NIK, also known as MAP3K14 (MAPK kinase kinase 14), is a serine/threonine kinase in the MAP3K family (Malinin et al. 1997). In unstimulated cells NIK associates with a complex composed of TNF receptor-associated factor 2 (TRAF2), TRAF3 and cellular inhibitor of apoptosis 1 (cIAP1) and cIAP2. This molecular interaction with TRAF-cIAP complex appears to target NIK for ubiquitination and proteasomal degradation. In response to receptor stimulation, TRAF2 or TRAF3, or both are targeted for proteasomal degradation by cIAP-mediated ubiquitination, which triggers the release and stabilization of NIK (Razani et al. 2010).
Inputs: MAP3K14
Outputs: Active NIK (MAP3K14)
Takes place in: cytosol
Evidence (PubMed): 20501935, 9020361, 20501937, 22718757
Follows, from another pathway: Protesomal degradation of K48polyUb-TRAF3 (in TNFR2 non-canonical NF-kB pathway)
Next: step 2

Reaction 2: Active NIK phosphorylates IKKA dimer
Accumulated NF-kB-inducing kinase (NIK) activates I kappa-B kinase alpha (IKKA) by directly phosphorylating the Ser176 and Ser180 with in the activation loop of IKKA. This phoshorylation is required for IKKA activity (Ling et al. 1998). Besides activating IKKA, NIK also serves as a docking molecule recruiting IKKA to p100 (Xiao et al. 2004).
Inputs: IKKA dimer + Active NIK (MAP3K14) + 4 ATP
Outputs: 4 ADP + Active NIK:p-S176,180-IKKA dimer
Takes place in: cytosol
Catalyst: Active NIK (MAP3K14), protein serine/threonine kinase activity (EC 2.7.11.-)
Where:
  IKKA dimer = complex of 2 CHUK
  Active NIK:p-S176,180-IKKA dimer = complex of p-S176,S180-IKKA dimer, Active NIK (MAP3K14)
  p-S176,S180-IKKA dimer = complex of 2 p-S176,S180-CHUK
  p-S176,S180-CHUK: with O-phospho-L-serine at 176, O-phospho-L-serine at 180
Evidence (PubMed): 17047224, 15140882, 11520989, 9520446
Next: step 3

Reaction 3: p100:RELB binds active NIK:p-IKKA dimer
NFKB2 (also known as p100) is a member of the NF-kB family of transcription factors. It is synthesised as large precursor with an N-terminal RHD (Rel homology domain) and a C-terminal series of ankyrin repeats that masks the nuclear localization signal of NFKB2/p100 localising it to the cytosol. In resting cells, p100 is associated with RELB (Transcription factor RelB) in the cytosol. Upon cell stimulation, the IkB-like C terminus of p100 is proteolyzed, resulting in RELB-p52 dimers that translocate to the nucleus (Senftleben et al. 2001, Hayden & Ghosh 2004). IKKA (I kappa-B kinase alpha) does not associate directly with p100 but in the presence of NIK (NF-kB-inducing kinase), IKKA stably binds to p100. Serine residues 866 and 870 of p100 are essential for the recruitment of IKKA to p100 by NIK. This interaction is required for p100 phosphorylation and subsequent processing by IKKA (Xiao et al. 2001, 2004).
Inputs: p100:RELB + Active NIK:p-S176,180-IKKA dimer
Outputs: Active NIK:p-S176,180-IKKA dimer:p100:RELB
Takes place in: cytosol
Where:
  p100:RELB = complex of NFKB2(1-900), RELB
  Active NIK:p-S176,180-IKKA dimer:p100:RELB = complex of p100:RELB, Active NIK:p-S176,180-IKKA dimer
Evidence (PubMed): 15140882, 11239468, 11520989, 15371334
Next: step 4

Reaction 4: Active NIK:p-S176,180-IKKA dimer phosphorylates p100:RELB
After being recruited into the NIK (NFkB-inducing kinase) complex, activated IKKA (I kappaB kinase alpha) phosphorylates serine residues 99, 108, 115, 123, 866, 870 and 872 located in both N- and C-terminal regions of NFKB2/p100. The phosphorylation of these specific serines is the prerequisite for ubiquitination and subsequent processing of p100. The C-terminal serine residues create a binding site for beta-TRCP (beta-transducinrepeat-containing protein), a ubiquitin E3 ligase (Xiao et al. 2001 & 2004, Liang et al. 2006).
Inputs: Active NIK:p-S176,180-IKKA dimer:p100:RELB + 7 ATP
Outputs: Active NIK:p-S176,180-IKKA dimer:p-7S-p100:RELB + 7 ADP
Takes place in: cytosol
Catalyst: Active NIK:p-S176,180-IKKA dimer:p100:RELB, protein serine/threonine kinase activity (active unit: p-S176,S180-IKKA dimer) (EC 2.7.11.-)
Where:
  Active NIK:p-S176,180-IKKA dimer:p-7S-p100:RELB = complex of Active NIK:p-S176,180-IKKA dimer, p-7S-p100:RELB
  p-7S-p100:RELB = complex of RELB, p-7S-NFKB2
  p-7S-NFKB2: with O-phospho-L-serine at 99, O-phospho-L-serine at 108, O-phospho-L-serine at 115, O-phospho-L-serine at 123, O-phospho-L-serine at 866, O-phospho-L-serine at 870, O-phospho-L-serine at 872
Evidence (PubMed): 15140882, 16303288, 11239468
Next: step 5

Reaction 5: SCF-beta-TRCP binds p-7S-p100 in active NIK:p-S176,180-IKKA dimer:p-7S-p100:RELB
Phosphorylated C-terminal serines 866, 870 and 872 in NFKB2 creates binding site for beta-TRCP (beta-transducin repeat-containing protein), the receptor subunit of a SCF-type of E3 ubiquitin ligase, SCF beta-TRCP (Liang et al. 2006). The SKP1-CUL1-F-box (SCF) ubiquitin E3 ligase superfamily is the largest family of cullin-RING ligases, with interchangeable F-box proteins orchestrating the trafficking proteins for ubiquitination and degradation (Weathington & Mallampalli 2013). Beta-TRCP is an F-box protein that contains two domains, an F-box motif that binds SKP1 and allows assembly into SKP1-CUL1 complexes and a second protein-protein interaction domain that interacts with phosphorylated serines in NFKB2 (Bai et al. 1996, Skowyra et al. 1997, Patton et al. 1998).
Inputs: SCF-beta-TRCP + Active NIK:p-S176,180-IKKA dimer:p-7S-p100:RELB
Outputs: Active NIK:p-176,S180-IKKA dimer:p-7S-p100:SCF-beta-TRCP
Takes place in: cytosol
Where:
  SCF-beta-TRCP = complex of beta-TrCP, Skp1, Cul1
  beta-TrCP = any of BTRC, FBXW11
  Active NIK:p-176,S180-IKKA dimer:p-7S-p100:SCF-beta-TRCP = complex of SCF-beta-TRCP, Active NIK:p-S176,180-IKKA dimer:p-7S-p100:RELB
Evidence (PubMed): 8706131, 15340381, 9346238, 16303288, 9499404, 23680451
Next: step 6

Reaction 6: SCF-beta-TRCP ubiquitinates p-7S-p100:RELB in active NIK:p-176,S180-IKKA dimer:p-7S-p100:SCF-beta-TRCP
Ubiquitination of p100 is very specific. Lysine residue K855 has been identified as the anchoring site for ubiquitin and required for signaling mediated processing of p100 to p52. In the presence of SCF-beta-TRCP E3 ligase the ubiquitin (Ub) conjugated to E2 (E2-Ub thioester) is attached to p100 at K855 (Amir et al. 2004). Several rounds of ubiquitin conjugation can produce long chains of ubiquitin moieties (polyubiquitylation), the first of which is covalently bound to p100. At this point the polyubiquitylated p100 is committed to association with, and unfolding and processing by, the 26S proteasome (Pickart & Cohen 2004).
Efficient ubiquitination of phosphorylated p100 by SCF-beta-TRCP E3 ligase also requires the presence of the components of the NEDD8 pathway: UBA3 (NEDD8-activating enzyme E1 catalytic subunit), UBC12 (NEDD8-conjugating enzyme Ubc12 (E2)), NEDD8 (Neural precursor cell expressed developmentally down-regulated protein 8). NEDD8 binds and promotes a conformational change in CUL1 that may result in efficient formation of an E2-E3 complex, thus stimulating SCF complexes activity (Kawakami et al. 2001, Morimoto et al. 2000, Read et al. 2000).
Inputs: UBA3 + G76-NEDD8-C111-AcM-UBE2M + Active NIK:p-176,S180-IKKA dimer:p-7S-p100:SCF-beta-TRCP + 4 K48-Ub
Outputs: SCF-beta-TRCP + UBA3 + G76-NEDD8-C111-AcM-UBE2M + K48-polyUb-p-7S-p100:RELB + Active NIK:p-S176,180-IKKA dimer
Takes place in: cytosol
Catalyst: Active NIK:p-176,S180-IKKA dimer:p-7S-p100:SCF-beta-TRCP, ubiquitin-protein transferase activity (active unit: SCF-beta-TRCP) (EC 6.3.2.19)
Where:
  G76-NEDD8-C111-AcM-UBE2M: with S-(glycyl)-L-cysteine (Cys-Gly) at 111, N-acetyl-L-methionine at 1
  K48-Ub = any of Ub-48-RPS27A, Ub-48-UBA52, Ub-48-UBB, Ub-124-UBB(77-152), Ub-200-UBB(153-228), Ub-48-UBC, Ub-124-UBC(77-152), Ub-200-UBC(153-228), Ub-276-UBC(229-304), Ub-352-UBC(305-380), Ub-428-UBC(381-456), Ub-504-UBC(457-532), Ub-580-UBC(533-608), Ub-656-UBC(609-684)
  Ub-48-RPS27A: with ubiquitinylated lysine at 48
  Ub-48-UBA52: with ubiquitinylated lysine at 48
  Ub-48-UBB: with ubiquitinylated lysine at 48
  Ub-124-UBB(77-152): with ubiquitinylated lysine at 124
  Ub-200-UBB(153-228): with ubiquitinylated lysine at 200
  Ub-48-UBC: with ubiquitinylated lysine at 48
  Ub-124-UBC(77-152): with ubiquitinylated lysine at 124
  Ub-200-UBC(153-228): with ubiquitinylated lysine at 200
  Ub-276-UBC(229-304): with ubiquitinylated lysine at 276
  Ub-352-UBC(305-380): with ubiquitinylated lysine at 352
  Ub-428-UBC(381-456): with ubiquitinylated lysine at 428
  Ub-504-UBC(457-532): with ubiquitinylated lysine at 504
  Ub-580-UBC(533-608): with ubiquitinylated lysine at 580
  Ub-656-UBC(609-684): with ubiquitinylated lysine at 656
  K48-polyUb-p-7S-p100:RELB = complex of RELB, K48-polyUb-p-7S-NFKB2
  K48-polyUb-p-7S-NFKB2: with O-phospho-L-serine at 99, O-phospho-L-serine at 108, O-phospho-L-serine at 115, O-phospho-L-serine at 123, O-phospho-L-serine at 866, O-phospho-L-serine at 870, O-phospho-L-serine at 872, ubiquitinylated lysine at 855
Evidence (PubMed): 14990998, 11483504, 14676825, 10772955, 10713156
Next: step 7, step 3, step 5
Leads on, in another pathway, to: 26S proteasome processes K48PolyUb-K21,22-p-S32,36-IkBA:NF-kB complex to form NF-kB complex (in Downstream TCR signaling)

Reaction 7: 26S proteasome processes p-7S-p100:RELB to form p52:RELB
Once polyubiquitinated, the precursor p100 undergoes 26S proteasome mediated processing to form the mature p52 NF-kB subuunit. Different from complete degradation of other IkB proteins, the proteasome-mediated degradation of p100 only leads to loss of their C-terminal ankyrin repeat regions, leaving intact N-termini, p52 respectively (Amir et al. 2004).
Inputs: K48-polyUb-p-7S-p100:RELB
Outputs: p52:RELB + 4 ubiquitin
Takes place in: cytosol
Catalyst: 26S proteasome, endopeptidase activity
Where:
  p52:RELB = complex of RELB, NFkB2 p52
  ubiquitin = any of RPS27A(1-76), UBA52(1-76), UBB(1-76), UBB(77-152), UBB(153-228), UBC(1-76), UBC(77-152), UBC(153-228), UBC(229-304), UBC(305-380), UBC(381-456), UBC(457-532), UBC(533-608), UBC(609-684)
  26S proteasome = complex of 20S CP, 19S regulatory particle
  20S CP = complex of 2 20S CP inner ring, 2 20S CP outer ring
  20S CP inner ring = complex of PSMB3, PSMB7, PSMB5, PSMB6, PSMB4, PSMB2, PSMB1
  20S CP outer ring = complex of PSMA6, PSMA3, PSMA7, PSMA1, PSMA5, PSMA2, PSMA4
  19S regulatory particle = complex of 19S RP lid, 19S RP base
  19S RP lid = complex of PSMD8, LP2
  LP2 = complex of 19S RP Lid Module 1, 19S RP LP3
  19S RP Lid Module 1 = complex of PSMD11, RPN8:RPN5:RPN9:RPN11
  RPN8:RPN5:RPN9:RPN11 = complex of PSMD14, PSMD7, PSMD12, PSMD13
  19S RP LP3 = complex of PSMD6, PSMD3, SEM1
  19S RP base = complex of ADRM1, PSMD1, RPT5:RPT4, PSMC2:PSMC1:PSMD2, RPT3:RPT6
  RPT5:RPT4 = complex of PSMC6, PSMC3
  PSMC2:PSMC1:PSMD2 = complex of RPT1:RPT2, PSMD2
  RPT1:RPT2 = complex of PSMC1, PSMC2
  RPT3:RPT6 = complex of PSMC5, PSMC4
Evidence (PubMed): 14676825
Next: step 8

Reaction 8: p52:RELB translocates from cytosol to nucleus
Following 26S-proteasomal processing, NFKB2 p52:RELB dimer is translocated from cytosol into the nucleus where it stimulates expression of target genes (Lin & Karin 2003). Dectin-1 induced RELB-p52 triggers the transcription of chemokines C-C motif chemokine 17 (CCL17) and CCL22 and repression of interleukin 12B (IL12B) transcription (Gringhuis et al. 2009).
Inputs: p52:RELB [cytosol]
Outputs: p52:RELB [nucleoplasm]
Evidence (PubMed): 8921937, 19122653, 12654254

Reaction 9: NIK autophosphorylates on T559
Signal-induced NIK accumulation and activation is likely an essential step for triggering the downstream signalling events in non-canonical NF-kB pathway. Like other MAP3Ks NIK may also be triggered by its phosphorylation. It has been suggested that threonine (T559) phosphorylation of NIK is required for its activity. T559 phosphorylation of NIK is likely mediated by autophosphorylation, which could be triggered through NIK accumulation (Lin et al. 1998).
Inputs: MAP3K14 + ATP
Outputs: ADP + p-T559-MAP3K14
Takes place in: cytosol
Catalyst: MAP3K14, protein serine/threonine kinase activity (EC 2.7.11.-)
Where:
  p-T559-MAP3K14: with O-phospho-L-threonine at 559
Evidence (PubMed): 9742107
Follows, from another pathway: Protesomal degradation of K48polyUb-TRAF3 (in TNFR2 non-canonical NF-kB pathway)

Genes (46): ADRM1, BTRC, CHUK, CUL1, FBXW11, MAP3K14, NFKB2, PSMA1, PSMA2, PSMA3, PSMA4, PSMA5, PSMA6, PSMA7, PSMB1, PSMB2, PSMB3, PSMB4, PSMB5, PSMB6, PSMB7, PSMC1, PSMC2, PSMC3, PSMC4, PSMC5, PSMC6, PSMD1, PSMD11, PSMD12, PSMD13, PSMD14, PSMD2, PSMD3, PSMD6, PSMD7, PSMD8, RELB, RPS27A, SEM1, SKP1, UBA3, UBA52, UBB, UBC, UBE2M